CcpB regulon
Lactobacillus plantarum WCFS1, RegPrecise 3

Biological process: unknown
Regulator family: LacI
Regulator locus tag: lp_2602
Regulog: CcpB - Lactobacillaceae
Regulator type: Transcription factor
Size: 2 genes in 1 operons
Method: comparative genomics reconstruction; positions are relative to the first gene's start codon

Regulated operons:
Operon ccpB-ywbB
  Site: CTGGTACCGGTTTCAC at -92 (score 5)
  ccpB (lp_2602): Sugar utilization transcriptional regulator CcpB, LacI family
  ywbB (lp_2601): Predicted sugar phosphate hydrolase, HAD superfamily
